Organism: Homo sapiens
Source: UniProt location, features

Members (8):
- ALDH3A2, BCL2L1, CYB5A, FATE1, FKBP8, NCKAP1, NCKAP1L, POR

Category: Single-pass membrane protein;Cytoplasmic side